A glycan

## Properties
  Mass: 474.4
  Composition: (Ara)1 (Glc)1 (Man)1

Name of this glycan: Ristocetin A
KEGG glycan G09091
Also called: (Ara)1 (Glc)1 (Man)1

## Cross-references
  CCSD
  GlyTouCan: G27687DB
  JCGGDB: JCGG-STR014478
